One subsystem of rhto, a genome-scale metabolic model of Rhodotorula toruloides: 8 reactions and 4 genes.

- 4-(phosphonooxy)-L-threonine + H2O -> 4-hydroxy-L-threonine + phosphate in the cytoplasm. 4-hydroxy-L-threonine synthase (EC 4.2.3.1), encoded by RHTO_03928. Included by getModelFromHomology
- 3-phospho-hydroxypyruvate + L-glutamate -> 2-oxoglutarate + 3-phospho-serine in the cytoplasm. phosphoserine transaminase (EC 2.6.1.52), encoded by RHTO_03027. Included by getModelFromHomology
- H2O + oxygen + pyridoxamine 5'-phosphate -> ammonium + hydrogen peroxide + pyridoxal 5'-phosphate in the cytoplasm. pyridoxamine 5'-phosphate oxidase (EC 1.4.3.5), encoded by RHTO_03660. Included by getModelFromHomology
- oxygen + pyridoxine 5'-phosphate <-> hydrogen peroxide + pyridoxal 5'-phosphate in the cytoplasm. pyridoxine 5'-phosphate oxidase (EC 1.4.3.5), encoded by RHTO_03660. Included by getModelFromHomology
- oxygen + pyridoxine -> hydrogen peroxide + pyridoxal in the cytoplasm. pyridoxine oxidase (EC 1.4.3.5), encoded by RHTO_03660. Included by getModelFromHomology
- ammonium + 2 H2O + 0.5 oxygen + pyridoxal -> 2 hydrogen peroxide + pyridoxamine in the cytoplasm. pyridoxal oxidase (EC 1.4.3.5), encoded by RHTO_03660. Included by getModelFromHomology
- H2O + O-phospho-L-homoserine -> L-threonine + phosphate in the cytoplasm. threonine synthase (EC 4.2.3.1), encoded by RHTO_03928. Included by getModelFromHomology
- ATP + pyridoxine -> ADP + H+ + pyridoxine 5'-phosphate in the cytoplasm. pyridoxine kinase (EC 2.7.1.35), encoded by RHTO_07984. Included by getModelFromHomology

Subsystem: Vitamin B6 metabolism